Ubiquinone biosynthesis in Zymomonas mobilis subsp. mobilis (strain ATCC 31821 / ZM4 / CP4)

Class: Cofactor biosynthesis

Member: Ubiquinone/menaquinone biosynthesis C-methyltransferase UbiE, gene ubiE (ZMO1188), UniProt Q9X3X2, EC 2.1.1.163, 2.1.1.201
  a 2-demethylmenaquinol + S-adenosyl-L-methionine = a menaquinol + S-adenosyl-L-homocysteine + H(+) [RHEA:42640]
  a 2-methoxy-6-(all-trans-polyprenyl)benzene-1,4-diol + S-adenosyl-L-methionine = a 5-methoxy-2-methyl-3-(all-trans-polyprenyl)benzene-1,4-diol + S-adenosyl-L-homocysteine + H(+) [RHEA:28286]
  Evidence for the pathway: by sequence model
